Type: complex
Organism: Homo sapiens

Curated causal relations that act on it:
- NSMCE1 (Non-structural maintenance of chromosomes element 1 homolog) is a component of [this complex].
  Evidence (PMID 27427983; in vitro): The [this complex] complex, consisting of SMC5, SMC6, and non-SMC elements NSMCE1–6, has key roles in the maintenance of chromosome integrity during mitotic proliferation, meiosis, and DNA repair and is critical for genome stability. In particular, the [this complex] complex is involved in resolving intermediates during recombination (5, 6) and other complex DNA structures, such as stalled replication forks
- NSMCE2 (E3 SUMO-protein ligase NSE2) is a component of [this complex].
  Evidence (PMID 27427983; in vitro): The [this complex] complex, consisting of SMC5, SMC6, and non-SMC elements NSMCE1–6, has key roles in the maintenance of chromosome integrity during mitotic proliferation, meiosis, and DNA repair and is critical for genome stability. In particular, the [this complex] complex is involved in resolving intermediates during recombination (5, 6) and other complex DNA structures, such as stalled replication forks
- NSMCE3 (Non-structural maintenance of chromosomes element 3 homolog) is a component of [this complex].
  Evidence (PMID 27427983; in vitro): The [this complex] complex, consisting of SMC5, SMC6, and non-SMC elements NSMCE1–6, has key roles in the maintenance of chromosome integrity during mitotic proliferation, meiosis, and DNA repair and is critical for genome stability. In particular, the [this complex] complex is involved in resolving intermediates during recombination (5, 6) and other complex DNA structures, such as stalled replication forks
- NSMCE4A (Non-structural maintenance of chromosomes element 4 homolog A) is a component of [this complex].
  Evidence (PMID 27427983; in vitro): The [this complex] complex, consisting of SMC5, SMC6, and non-SMC elements NSMCE1–6, has key roles in the maintenance of chromosome integrity during mitotic proliferation, meiosis, and DNA repair and is critical for genome stability. In particular, the [this complex] complex is involved in resolving intermediates during recombination (5, 6) and other complex DNA structures, such as stalled replication forks
- SMC5 (Structural maintenance of chromosomes protein 5) is a component of [this complex].
  Evidence (PMID 27427983; in vitro): The [this complex] complex, consisting of SMC5, SMC6, and non-SMC elements NSMCE1–6, has key roles in the maintenance of chromosome integrity during mitotic proliferation, meiosis, and DNA repair and is critical for genome stability. In particular, the [this complex] complex is involved in resolving intermediates during recombination (5, 6) and other complex DNA structures, such as stalled replication forks
- SMC6 (Structural maintenance of chromosomes protein 6) is a component of [this complex].
  Evidence (PMID 27427983; in vitro): The [this complex] complex, consisting of SMC5, SMC6, and non-SMC elements NSMCE1–6, has key roles in the maintenance of chromosome integrity during mitotic proliferation, meiosis, and DNA repair and is critical for genome stability. In particular, the [this complex] complex is involved in resolving intermediates during recombination (5, 6) and other complex DNA structures, such as stalled replication forks

Regulated entity: SMC5/6
Identifier: SIGNOR-C374
Members: SMC5, NSMCE1, NSMCE2, NSMCE3, SMC6, NSMCE4A